Major Downregulation of Circulating microRNAs in Zika Acutely Infected Patients: Potential Implications in Innate and Adaptive Immune Response Signaling Pathways
A Major Downregulation of Circulating microRNAs in Zika Acutely Infected Patients: Potential Implications in Innate and Adaptive Immune Response Signaling Pathways. Ana Carolina Carvalho-Silva, et al. Front Genet. 2022;13:857728. PMC9199004, F4

DM and molecule network related to senescence pathway regulation in ZIKV+. The network was built using IPA software. Each molecule was represented as a node, and the biological relationship between two nodes is represented as an edge (line). All edges are supported by at least one reference from the literature or canonical information stored in the Ingenuity Knowledge Base (IKB). The central nodes are connected to multiple other molecules. The ZIKV + network showed some molecules as central nodes: interferon-alpha, CXCL10, interferon-gamma (IFNG), interferon regulatory factor 1 (IRF1), miR-125a-5p and its experimentally validated target ELAV like RNA-binding protein 1 (ELAV1). The molecules are represented in a gradient of orange or blue based on the prediction status, activated or inhibited, respectively.

Text mining of the figure suggests these Homo sapiens genes: TGIF1, DENR, FMR1, CALM1, JARID2, SLC25A32, CBFB, SMAD4, ANAPC16, SGPL1, PTEN, LIPA, E2F3, CEBPG, PIGR, CASP7, HK2, TGFBR2, TNFSF10, CASP3, IFITM3, MAP2K7, IRF1, SCP2, DICER1, IFNG, CXCL10, MAP3K11, IGF1, IL10, IL7, CCL5, IRF4, IL1A, SCARB1, MYD88
